Seed birth to death: dual functions of reactive oxygen species in seed physiology
Seed birth to death: dual functions of reactive oxygen species in seed physiology. S. P. Jeevan Kumar, et al. Ann Bot. 2015 Sep;116(4):663-668. PMC4578000, F1

Signalling role of H2O2 in the seed germination process. During the process of germination, H2O2 triggers seed storage protein carbonylation (PCB) that induces the oxidative pentose phosphate pathway (oxPPP) which supplements NADPH to thioredoxin (TRX) for seed germination. Furthermore, it stimulates an increase in GAs and a decrease of abscisic acid (ABA) and 1-aminocyclopropane-1-carboxylic acid (ACC) through mitogen-activated protein kinase (MAPK) (; ; ; , ; ; ). Upon mobilization of reserves, seed germination takes place with resurgence of metabolism. For dormancy alleviation, the ABA content should be high to maintain the dormant state after fruit ripening and, in the non-dormant state, GAs could be high, leading to germination ().
